Organism: Homo sapiens

Regulation collected from pathway and interaction resources:
NTRK1 (High affinity nerve growth factor receptor) acts on [this gene product] [HPRD, PhosphoPoint; PMID 15024033]
TRAF6 (TNF receptor-associated factor 6) inhibits [this gene product] [InnateDB, SIGNOR; PMID 19365808]
Binding partners, no direction known: NUDT22 [HuRI, IntAct; PMID 32296183]; PNMA1 [HuRI, IntAct; PMID 25416956, 31515488, 32296183]; RBPMS [HuRI, IntAct; PMID 25416956, 31515488]

Intercellular roles and location: intracellular

Target: RUSC1
Identifier: Q9BVN2
Protein name: AP-4 complex accessory subunit RUSC1